L-citrulline degradation

3 reactions in ModelSEED biochemistry, ordered through shared intermediates.

1. ATP:carbamate phosphotransferase (rxn01016): ATP + Carbamate <=> ADP + Carbamoylphosphate. EC 2.7.2.2; dG'0 2.0 +/- 0.3 kcal/mol (openTECR)
2. Carbamoyl-phosphate:L-ornithine carbamoyltransferase (rxn01019): Ornithine + Carbamoylphosphate <=> Phosphate + H+ + Citrulline. EC 2.1.3.3; dG'0 -7.1 +/- 0.0 kcal/mol (openTECR)
3. carbamate hydro-lyase (rxn05064): 2 H+ + Carbamate => CO2 + NH3. EC 3.5.1.110, 4.2.1.104; dG'0 3.5 +/- 1.0 kcal/mol (Group contribution)

Classes: Other Amino Acid Degradation; L-arginine Degradation; Proteinogenic Amino Acid Degradation; Amino Acid Degradation; Degradation/Utilization/Assimilation

Contained in: L-arginine degradation V (arginine deiminase pathway); L-arginine degradation (Stickland reaction)